Signed pathway graph from Reactome. Organism: Homo sapiens.

- ATP activates or gives rise to (+) phospho-CaMK IV:Calmodulin; ADP; CREB1
- Calmodulin:CaMK IV is a complex of CAMK4, Ca(4)CaM
- Calmodulin:CaMK IV activates or gives rise to (+) phospho-CaMK IV:Calmodulin; ADP; Calmodulin:CaMK IV
- phospho-CaMK IV:Calmodulin activates or gives rise to (+) CREB1
- CREB1 activates or gives rise to (+) ADP; CREB1
- phospho-CREB dimer is a complex of CREB1

Genes (2): CAMK4, CREB1

Pathway: CaMK IV-mediated phosphorylation of CREB